EC 3.5.1 (BRENDA)
BRENDA pathways: IAA biosynthesis; NAD metabolism; lysine metabolism
KEGG pathways: Amino sugar and nucleotide sugar metabolism; Biosynthesis of secondary metabolites; Drug metabolism - other enzymes; Glutathione metabolism; Isoquinoline alkaloid biosynthesis; Lysine degradation; Microbial metabolism in diverse environments; Nicotinate and nicotinamide metabolism; Purine metabolism; Tryptophan metabolism
MetaCyc pathways: L-lysine degradation III; S-(2-succinyl)-L-cysteine degradation; UDP-3-acetamido-2,3-dideoxy-2-(seryl)amino-alpha-D-glucuronamide biosynthesis; alazopeptin biosynthesis; base-degraded thiamine salvage; butachlor degradation; chitobiose degradation; colchicine biosynthesis; echinocandin B degradation; ferrichrome A biosynthesis; indole degradation to anthranil and anthranilate; indole-3-acetate biosynthesis II; indole-3-acetate biosynthesis III (bacteria); indole-3-acetate biosynthesis IV (bacteria); indole-3-acetate inactivation VIII; paromomycin biosynthesis; polymyxin resistance; purine nucleobases degradation I (anaerobic); purine nucleobases degradation II (anaerobic); pyoverdine I biosynthesis; taurine biosynthesis II; tetramethylpyrazine degradation; uracil degradation III